3-Hydroxy-7-oxo-sandaracopimaradien (cpd28859) in ModelSEED biochemistry

formula C20H30O2, charge 0, mass 302.456

Synonyms: 3-Hydroxy-7-oxo-sandaracopimaradiene; oryzalexin A

Formed in:
- 3, 7-Dihydroxy-(+)-sandaracopimaradiene <=> 2 H+ + 3-Hydroxy-7-oxo-sandaracopimaradien (rxn28873)
Consumed in:
- 3-Hydroxy-7-oxo-sandaracopimaradien <=> 2 H+ + 3,7-Dioxo-sandaracopimaradien (rxn28862)